Pathway figure: Propionate is an additional carbon source which is supplied as a cosubstrate for the synthesis of P(3HB-3HV) in recombinant E
Paper: Metabolic Engineering of Poly(3-Hydroxyalkanoates):  From DNA to Plastic. Lara L. Madison, et al. Microbiol Mol Biol Rev. 1999 Mar;63(1):21-53. PMC98956, FIG. 14
Possible Homo sapiens genes, matched automatically to the figure's text: TNK2, PTCRA

Caption: Propionate is an additional carbon source which is supplied as a cosubstrate for the synthesis of P(3HB-3HV) in recombinant E. coli. Several pathways have been shown to be involved in the uptake of propionate and are important in defining the optimal genotype for P(3HB-3HV) production strains. Both the acetoacetate degradation pathway (the Ato system) and the acetate secretion pathway (Ack/Pta) have been identified as contributing to propionate transport.
